Reactions and enzymes of one metabolic pathway
1. Hg + NADP+ + H+ = Hg2+ + NADPH
   enzyme: mercury(II) reductase (EC 1.16.1.1)
   note: natural substrates
   ids: KEGG R02807; MetaCyc MERCURY-II-REDUCTASE-RXN; BRENDA BR40379
2. phenyl mercuric acetate + H+ = benzene + Hg2+ + acetate
   enzyme: alkylmercury lyase (EC 4.99.1.2)
   note: natural substrates
   ids: MetaCyc R581-RXN; BRENDA BS382547
Gene names in square brackets are Swiss-Prot proteins with that EC number.

Pathway: phenylmercury acetate degradation (BRENDA pathway; reactions matched in BKMS-react)